CFD1-NBP35 Fe-S cluster assembly complex
Organism: Saccharomyces cerevisiae S288C
Complex Portal accession: CPX-385
Also called: Nbp35-Cfd1 complex; Ndor1-anamorsin complex; NADPH-dependent diflavin oxidoreductase 1-anamorsin complex
Assembly: Heterotetramer

Scaffold complex that assembles nascent FeS clusters as part of the iron-sulfur cluster (ISC) assembly system, for transfer to FeS-requiring enzymes. NBP35 appears to bind the major portion of FeS clusters in the complex whereas CFD1 enhances this binding and drives the release of FeS to target apo-FeS proteins. The complex appears to have low level ATPase activity.

Properties: Molecular weight =140 kDa. CFD1 and NBP35 bind two stable clusters in the N-termini of NBP35 and two labile, bridging clusters between subunits of the NBP35-CFD1 heterotetramer. The lability of binding of a C-termini cluster may be ideal for its transfer from the scaffold complex toward apoproteins. Depending on isolation conditions, there is also evidence of the complex existing as a heterodimer.

Gene Ontology: ATPase activity (GO:0016887); ATP binding (GO:0005524); cytosol (GO:0005829); iron-sulfur cluster assembly (GO:0016226); Nbp35-Cfd1 ATPase complex (GO:1904564); iron-sulfur cluster assembly complex (GO:1990229)

Components:
- tetra-mu3-sulfido-tetrairon (CHEBI:49883), 4 copies
- CFD1 (Cytosolic Fe-S cluster assembly factor CFD1, UniProt P40558), 2 copies
- NBP35 (Cytosolic Fe-S cluster assembly factor NBP35, UniProt P52920), 2 copies

Evidence: physical interaction evidence used in manual assertion (ECO:0000353); intact:EBI-11665954
References: PMID 26195633, PMID 17401378